Organism: Homo sapiens

Complexes listed under this subunit:
1. [this subunit] x2 [PDB; PDB:5ufl]

Subunit: CIP2A